Curated chemical-gene interactions, Comparative Toxicogenomics Database
Organism: Danio rerio

Interactions in context:
- the compound inhibits the reaction [[6-fluorotestosterone co-treated with Norgestrel] binds to and results in increased activity of AR protein] (PMID 33049310)
- the compound binds to and results in increased activity of ESR1 protein (PMID 33049310)
- the compound binds to and results in increased activity of ESR2B protein (PMID 33049310)

Compound: 4,4'-dichlorodiphenyl sulfone (MeSH C034224)
